Pathway: glyoxylate and dicarboxylate metabolism
Organism: Oryza sativa subsp. japonica (Rice)

Class: Carbohydrate metabolism

Member: Putative aconitate hydratase, cytoplasmic, gene Os08g0191100, UniProt Q6YZX6, EC 4.2.1.3
  citrate = D-threo-isocitrate [RHEA:10336]
  Cofactors: [4Fe-4S] cluster
  Location: Cytoplasm
  Function: Catalyzes the isomerization of citrate to isocitrate via cis-aconitate.
